Major Spliceosomal B-act-II complex
Organism: Homo sapiens
Complex Portal accession: CPX-26450
Also called: Early B-act spliceosome complex
Assembly: Hetero-51 mer

Early-form of the activated B (B-act) spliceosome. B-act is activated but not catalytically primed; it is functionally blocked prior to the first catalytic step of splicing. The B to B-act to post-B-act transition involves at least six stages, pre-B-act, B-act-I, B-act-II (this complex), B-act-III, B-act-IV and post-B-act. The spliceosome executes pre-mRNA splicing through a highly dynamic series of compositional and conformational transitions encompassing assembly, activation, catalysis and disassembly of a highly dynamic structure, involving the binding and release of the small nuclear RNAs (snRNA) and protein factors which remove intronic sequence from pre-mRNA. Spliceosome stages are characterized as E, A, B and remodelling of the pre-catalytic spliceosome (B complex) into the activated spliceosome (B-act) and subsequently, the catalytically activated spliceosome (C* complex) to carry out two RNA-catalysed transesterification reactions that lead to intron removal and splicing together of the flanking 5' and 3'-exons. B-act in humans bears little resemblance to the B complex. The B to B-act to C transitions involve extensive re-shuffling of spliceosome components; the B-act to C transition, propelled by the ATPase helicases is less dramatic compared to the B to B-act transition but involves a flux of considerably more proteins than the C to C* and P (post-catalytic spliceosome) to ILS (intron lariat spliceosome) transitions, which is driven by the ATPase/helicases DHX38 and DHX8, respectively.

Properties: U4 and U6 snRNP proteins (excepting U6 snRNA), including the LSM-RING proteins are lost or are under-represented (relative to the B complex) in B-act complexes. Activation of the B spliceosome (CPX-26429) is initiated by unwinding the U4/U6 duplex (CPX-26418) by the RNA helicase SNRNP200, destabilizing U4 snRNA, allowing U6 snRNP free to form short duplexes with U2 as well as U6 which together, coordinate the metal ions important for splicing catalysis. SNRNP200 driven remodelling, releases U4 snRNP and B-complex specific proteins and the recruitment of splicing factors, some IBC (CPX-8065) components, the NTC (CPX-5824) complex or specific components from it, following which, the B-act is subsequently remodelled by DHX16 (O60231) into the post-B-act complex.

Gene Ontology: spliceosomal complex (GO:0005681); mRNA splicing, via spliceosome (GO:0000398)

Components:
- precursor messenger RNA (CHEBI:139356), 1 copy
- RNF113A (E3 ubiquitin-protein ligase RNF113A, UniProt O15541), 1 copy
- PLRG1 (Pleiotropic regulator 1, UniProt O43660), 1 copy
- DHX16 (Pre-mRNA-splicing factor ATP-dependent RNA helicase DHX16, UniProt O60231), 1 copy
- AQR (RNA helicase aquarius, UniProt O60306), 1 copy
- SF3B1 (Splicing factor 3B subunit 1, UniProt O75533), 1 copy
- SNRNP200 (U5 small nuclear ribonucleoprotein 200 kDa helicase, UniProt O75643), 1 copy
- SNRPB2 (U2 small nuclear ribonucleoprotein B'', UniProt P08579), 1 copy
- SNRPA1 (U2 small nuclear ribonucleoprotein A', UniProt P09661), 1 copy
- SNRPB (Small nuclear ribonucleoprotein-associated proteins B and B', UniProt P14678), 2 copies
- BUD31 (Protein BUD31 homolog, UniProt P41223), 1 copy
- SNRPE (Small nuclear ribonucleoprotein E, UniProt P62304), 2 copies
- SNRPF (Small nuclear ribonucleoprotein F, UniProt P62306), 2 copies
- SNRPG (Small nuclear ribonucleoprotein G, UniProt P62308), 2 copies
- SNRPD1 (Small nuclear ribonucleoprotein Sm D1, UniProt P62314), 2 copies
- SNRPD2 (Small nuclear ribonucleoprotein Sm D2, UniProt P62316), 2 copies
- SNRPD3 (Small nuclear ribonucleoprotein Sm D3, UniProt P62318), 2 copies
- SF3A3 (Splicing factor 3A subunit 3, UniProt Q12874), 1 copy
- PPIL2 (RING-type E3 ubiquitin-protein ligase PPIL2, UniProt Q13356), 1 copy
- SF3B2 (Splicing factor 3B subunit 2, UniProt Q13435), 1 copy
- SNW1 (SNW domain-containing protein 1, UniProt Q13573), 1 copy
- EFTUD2 (116 kDa U5 small nuclear ribonucleoprotein component, UniProt Q15029), 1 copy
- SF3B3 (Splicing factor 3B subunit 3, UniProt Q15393), 1 copy
- SF3B4 (Splicing factor 3B subunit 4, UniProt Q15427), 1 copy
- SF3A2 (Splicing factor 3A subunit 2, UniProt Q15428), 2 copies
- SF3A1 (Splicing factor 3A subunit 1, UniProt Q15459), 1 copy
- PRPF8 (Pre-mRNA-processing-splicing factor 8, UniProt Q6P2Q9), 1 copy
- PHF5A (PHD finger-like domain-containing protein 5A, UniProt Q7RTV0), 1 copy
- PPIL4 (Peptidyl-prolyl cis-trans isomerase-like 4, UniProt Q8WUA2), 1 copy
- SNRNP40 (U5 small nuclear ribonucleoprotein 40 kDa protein, UniProt Q96DI7), 1 copy
- CDC5L (Cell division cycle 5-like protein, UniProt Q99459), 1 copy
- SF3B5 (Splicing factor 3B subunit 5, UniProt Q9BWJ5), 1 copy
- CRNKL1 (Crooked neck-like protein 1, UniProt Q9BZJ0), 1 copy
- CWC22 (Pre-mRNA-splicing factor CWC22 homolog, UniProt Q9HCG8), 1 copy
- XAB2 (Pre-mRNA-splicing factor SYF1, UniProt Q9HCS7), 1 copy
- RBM22 (Pre-mRNA-splicing factor RBM22, UniProt Q9NW64), 1 copy
- CWC15 (Spliceosome-associated protein CWC15 homolog, UniProt Q9P013), 1 copy
- PPIE (Peptidyl-prolyl cis-trans isomerase E, UniProt Q9UNP9), 1 copy
- SRRM2 (Serine/arginine repetitive matrix protein 2, UniProt Q9UQ35), 1 copy
- PPIL1 (Peptidyl-prolyl cis-trans isomerase-like 1, UniProt Q9Y3C6), 1 copy
- RNA URS00006767A8_9606, 1 copy
- RNA URS00006A1489_9606, 1 copy
- RNA URS000075BAAE_9606, 1 copy

PDB structures: 8I0S
Evidence: physical interaction evidence used in manual assertion (ECO:0000353); emdb:EMD-35108
References: PMID 29361316, PMID 29360106, PMID 39068178, PMID 30315277, PMID 36526860, PMID 31476650, PMID 38658629